UBP14 (SGD:S000000262)
Organism: Saccharomyces cerevisiae S288C
Type: Gene Ontology causal activity model

Annotated activities:
- UBP14 has cysteine-type deubiquitinase activity [direct assay: PMID 19410548]
- UBP14 acts in negative regulation of gluconeogenesis [mutant phenotype: PMID 12686616]
- UBP14 acts in proteasome-mediated ubiquitin-dependent protein catabolic process [mutant phenotype: PMID 12686616]
- UBP14 has zinc ion binding [automatically integrated combinatorial: PMID 30358795]
Other statements:
- UBP14 (located in cytoplasm) [curator inference: PMID 8982460]